Pathway figure: During cellular oxidative stress, especially vascular oxidative stress, a host of cellular pathways are activated that directly result in the enzymatic formation of ROS and reactive nitrogen species (RNS), ()
Paper: The Environmental Pollutant, Polychlorinated Biphenyls, and Cardiovascular Disease: a Potential Target for Antioxidant Nanotherapeutics. Prachi Gupta, et al. Drug Deliv Transl Res. ;8(3):740-759. PMC5882597, F3

Caption: During cellular oxidative stress, especially vascular oxidative stress, a host of cellular pathways are activated that directly result in the enzymatic formation of ROS and reactive nitrogen species (RNS), (). The terms ROS/RNS are general terms used for the reactive species derived from oxygen or nitrogen atoms. As such, it is difficult to imagine a scenario where all of the species formed result in a unified physiological outcome. However, given their short half-lives, it is still challenging to decouple the specific action of individual ROS/RNS molecules in each pathway. In the case of PCB induced toxicity, uncoupling cytochrome P450 1A1 (CYP1A1) and activation of AhR is thought to play a major role of ROS generation, which in turn results in the excess production of free radicals, leading to chronic inflammation and disease [, ]. Another mechanism common to oxidative stress induction that has been identified in PCB toxicity is the formation of superoxide anions via the NADPH oxidase enzyme that results in the oxidation of NADPH to NADP+ []. Within the cytosol, this superoxide anion is subsequently converted to hydrogen peroxide in the presence of superoxide dismutase (SOD). In turn, hydrogen peroxide in the presence of transition metal ions (Cu, Fe) can form the highly reactive, hydroxyl radicals [].
